MNXR131976: reaction in the MetaNetX namespace

Reaction: 5-Hydroxycyclohex-1-ene-1-carboxyl-CoA + NADPH = 5-Hydroxycyclohexane-1-carboxyl-CoA + NADP(+)
Not balanced or not checked.
Compounds:
- 5-Hydroxycyclohex-1-ene-1-carboxyl-CoA (MNXM166557; sabiorkM:28743)
- NADPH (MNXM738702; chebi:57783), C21H26N7O17P3, charge -4, SMILES NC(=O)C1=CN([C@@H]2O[C@H](COP(=O)([O-])OP(=O)([O-])OC[C@H]3O[C@@H](N4C=NC5=C4N=CN=C5N)[C@H](OP(=O)([O-])[O-])[C@@H]3O)[C@@H](O)[C@H]2O)C=CC1
- 5-Hydroxycyclohexane-1-carboxyl-CoA (MNXM166558; sabiorkM:28744)
- NADP(+) (MNXM5; chebi:58349), C21H25N7O17P3, charge -3, SMILES NC(=O)C1=CC=C[N+]([C@@H]2O[C@H](COP(=O)([O-])OP(=O)([O-])OC[C@H]3O[C@@H](N4C=NC5=C4N=CN=C5N)[C@H](OP(=O)([O-])[O-])[C@@H]3O)[C@@H](O)[C@H]2O)=C1
EC numbers: 1.3

The same reaction in each source database:
- SABIO-RK 13359: H+ + NADPH + 5-Hydroxycyclohex-1-ene-1-carboxyl-CoA = NADP+ + 5-Hydroxycyclohexane-1-carboxyl-CoA
